Candidate Homo sapiens genes, from OCR of the figure and alias matching: RRAS, RRAS2, MRAS, F2, FGFR3, PDGFRA, F2R, MOS, SOS1, SOS2, EGF, FGF14, FGF22, BRAF, CRK, GNG12, CSK, FGF2, FGF16, FGF4, FGF11, FGF18, FGF12, FGF20, FGF21, CDC42, BAIAP2, ENAH, WAS, APC, RAC2, ARHGEF4, APC2, RAC3, ARHGEF7, ABI2, MSN, WASF2, ROCK2, VCL, MYLK, CFL2, SSH2, SSH3, GSN

Caption: Regulation of actin cytoskeleton pathway.
Paper: Signal transduction by M3 muscarinic acetylcholine receptor in prostate cancer. LIQIANG GUO, et al. Oncol Lett. 2016 Jan;11(1):385-392. PMC4727203, F1
Pathway figure: Regulation of actin cytoskeleton pathway
